LM/LAM biosynthetic pathway and phenotypes of the mutants
Critical Roles for Lipomannan and Lipoarabinomannan in Cell Wall Integrity of Mycobacteria and Pathogenesis of Tuberculosis. Takeshi Fukuda, et al. mBio. 2013 Jan-Feb;4(1):e00472-12. PMC3573661, F1

LM/LAM biosynthetic pathway and phenotypes of the mutants. See the text for details.
